Pathway: L-serine biosynthesis
Organism: Shigella boydii serotype 18 (strain CDC 3083-94 / BS512)

Class: Amino-acid biosynthesis

Sub-pathway: L-serine from 3-phospho-D-glycerate
Step 2 of 3: Phosphoserine aminotransferase, gene serC (SbBS512_E2421), UniProt B2TUH4, EC 2.6.1.52
  O-phospho-L-serine + 2-oxoglutarate = 3-phosphooxypyruvate + L-glutamate [RHEA:14329]
  4-(phosphooxy)-L-threonine + 2-oxoglutarate = (R)-3-hydroxy-2-oxo-4-phosphooxybutanoate + L-glutamate [RHEA:16573]
  Cofactors: pyridoxal 5'-phosphate
  Location: Cytoplasm
  Evidence for the pathway: by sequence model
